# DGKK, diacylglycerol kinase, kappa (Macaca mulatta)

Lipid-related gene in the LIPID MAPS Proteome Database (LMP014011). Gene ID 695126.

Alternate names: diacylglycerol kinase, kappa;
Map Location: chromosome:X